Text mining of the figure suggests these Homo sapiens genes: CUTC, ZFHX4, EFHC2, SERINC3, JAKMIP2, RBM48, RAMAC, KIF9, LRP11, MAGI2, CACTIN, BNIP2, ZNF385A, ZNF274, GPBP1, ST7, BTK, MRPL57, PHOSPHO2, RC3H1, TRIM32, MAP7D2, OLFML3, RNF112, SEPTIN2

Caption: Interactome analysis of genes differentially expressed in the hippocampus of offspring rats prenatally exposed to BPA when using rat offspring consisting of both sexes (a), only males (b), and only females (c), as predicted by Ingenuity Pathway Analysis. Red = up-regulation; Green = down-regulation.
Paper: Prenatal exposure to bisphenol A alters the transcriptome-interactome profiles of genes associated with Alzheimer’s disease in the offspring hippocampus. Suporn Sukjamnong, et al. Sci Rep. 2020;10:9487. PMC7289845, F1
Pathway figure: Prenatal exposure to bisphenol A alters the transcriptome-interactome profiles of genes associated with Alzheimer’s disease in the offspring hippocampus
